Ortholog: Hepatitis C virus envelope glycoprotein E1
KEGG ortholog K24861

Pathways:
* Viral genome structure (map03230)
* Virion - Hepatitis viruses (map03272)
* Hepatitis C (map05160)

Functional classification:
* KEGG Orthology (KO) > Brite Hierarchies > Viral protein families > Viral proteins
* KEGG Orthology (KO) > Brite Hierarchies > Viral protein families > Viral fusion proteins
* Viral proteins > +ssRNA viruses > Hepatitis C virus (Hepacivirus C)
* Viral fusion proteins > Unclassified viral fusion proteins > Flaviviridae

References:
* Tong Y et al. Functional Analysis of Hepatitis C Virus (HCV) Envelope Protein E1 Using a trans-Complementation System Reveals a Dual Role of a Putative Fusion Peptide of  E1 in both HCV Entry and Morphogenesis. J Virol 91:e02468-16 (2017) doi:10.1128/JVI.02468-16
